An enzyme

Reaction:
UDP-alpha-D-glucose + an anthocyanidin 3-O-beta-D-glucoside = UDP + an anthocyanidin 3,5-di-O-beta-D-glucoside

Reactions in KEGG:
Cyanidin 3-O-(6-O-p-coumaroyl)glucoside + UDP-glucose <=> Cyanidin 3-O-(6-O-p-coumaroyl)glucoside-5-O-glucoside + UDP (R06547)
Cyanidin 3-O-glucoside + UDP-glucose <=> Cyanidin 3,5-O-diglucoside + UDP (R06546)
Pelargonidin 3-O-glucoside + UDP-glucose <=> Pelargonin + UDP (R07874)
Delphinidin 3-O-glucoside + UDP-glucose <=> Delphinidin 3,5-diglucoside + UDP (R07911)
UDP-glucose + Anthocyanidin 3-O-beta-D-glucoside <=> UDP + Anthocyanidin-3,5-diglucoside (R10262)

Substrates:
UDP-alpha-D-glucose; anthocyanidin 3-O-beta-D-glucoside

Products:
UDP; anthocyanidin 3,5-di-O-beta-D-glucoside

Pathways:
Anthocyanin biosynthesis (map00942)
Biosynthesis of secondary metabolites (map01110)

The enzyme described above: anthocyanidin 3-O-glucoside 5-O-glucosyltransferase
EC 2.4.1.298
Class: Transferases > Glycosyltransferases > Hexosyltransferases
Systematic name: UDP-alpha-D-glucose:anthocyanidin-3-O-beta-D-glucoside 5-O-glucosyltransferase
Also called: UDP-glucose:anthocyanin 5-O-glucosyltransferase

Comment:
Isolated from the plants Perilla frutescens var. crispa, Verbena hybrida [1], Dahlia variabilis [2] and Gentiana triflora (clustered gentian) [3]. It will also act on anthocyanidin 3-O-(6-O-malonylglucoside) [2] and is much less active with hydroxycinnamoylglucose derivatives [3]. There is no activity in the absence of the 3-O-glucoside group.

Orthologs:
anthocyanidin 3-O-glucoside 5-O-glucosyltransferase (UGT75C1, K12338): Arabidopsis AT4G14090

History:
EC 2.4.1.298 created 2013

References:
Yamazaki M et al. Molecular cloning and biochemical characterization of a novel anthocyanin 5-O-glucosyltransferase by mRNA differential display for plant forms regarding anthocyanin. J Biol Chem 274:7405-11 (1999) PMID:10066805
Ogata J et al. Isolation and characterization of anthocyanin 5-O-glucosyltransferase from flowers of Dahlia variabilis. J Plant Physiol 158:709-714 (2001)
Nakatsuka T et al. Cloning and characterization of the UDP-glucose:anthocyanin 5-O-glucosyltransferase gene from blue-flowered gentian. J Exp Bot 59:1241-52 (2008) PMID:18375606
